Reactions and enzymes of one metabolic pathway
- tryptophanyl aminopeptidase (EC 3.4.11.17); asparaginase (EC 3.5.1.1) [Homo sapiens ASRGL1, ASPG; Mus musculus Asrgl1, Aspg; Saccharomyces cerevisiae S288C ASP3-1, ASP3-2, ASP3-3, ASP3-4, ASP1; Escherichia coli K-12 ansA, ansB; Bacillus subtilis subsp. subtilis str. 168 ansA, ansZ]; glutaminase (EC 3.5.1.2) [Homo sapiens ASNS, QRSL1, GLS, GLS2, CAD; Mus musculus Asns, Qrsl1, Gls, Gls2, Cad; Saccharomyces cerevisiae S288C HER2, HIS7, URA2, SNO1, SNO2, SNO3; Escherichia coli K-12 glsA1, glsA2, hisH; Arabidopsis thaliana GATA, HISN4, PDX2; Bacillus subtilis subsp. subtilis str. 168 gatA, glsA1, glsA2, hisH, pdxT, purQ]; glutamin-(asparagin-)ase (EC 3.5.1.38); peptidyl-glutaminase (EC 3.5.1.43); protein-glutamine glutaminase (EC 3.5.1.44) [Homo sapiens TGM2; Mus musculus Tgm2; Escherichia coli K-12 cheB; Bacillus subtilis subsp. subtilis str. 168 cheB, cheD]; imidazole glycerol phosphate synthase (EC 4.3.1.B2); imidazole glycerol-phosphate synthase (EC 4.3.2.10) [Saccharomyces cerevisiae S288C HIS7; Escherichia coli K-12 hisH, hisF; Arabidopsis thaliana HISN4; Bacillus subtilis subsp. subtilis str. 168 hisH, hisF]; pyridoxal 5'-phosphate synthase (glutamine hydrolysing) (EC 4.3.3.6) [Saccharomyces cerevisiae S288C SNO1, SNO2, SNO3, SNZ1, SNZ2, SNZ3; Arabidopsis thaliana PDX11, PDX13, PDX2; Bacillus subtilis subsp. subtilis str. 168 pdxS, pdxT]; CTP synthase (glutamine hydrolysing) (EC 6.3.4.2) [Homo sapiens CTPS1, CTPS2; Mus musculus Ctps1, Ctps2; Saccharomyces cerevisiae S288C URA7, URA8; Escherichia coli K-12 pyrG; Bacillus subtilis subsp. subtilis str. 168 pyrG]; lipid II isoglutaminyl synthase (glutamine-hydrolysing) (EC 6.3.5.13); GMP synthase (glutamine-hydrolysing) (EC 6.3.5.2) [Homo sapiens GMPS; Mus musculus Gmps; Saccharomyces cerevisiae S288C GUA1; Escherichia coli K-12 guaA; Bacillus subtilis subsp. subtilis str. 168 guaA]; asparagine synthase (glutamine-hydrolysing) (EC 6.3.5.4) [Homo sapiens ASNS; Mus musculus Asns; Saccharomyces cerevisiae S288C ASN1, ASN2; Escherichia coli K-12 asnB; Arabidopsis thaliana ASN1, ASN2, ASN3; Bacillus subtilis subsp. subtilis str. 168 asnB, asnH, asnO]; carbamoyl-phosphate synthase (glutamine-hydrolysing) (EC 6.3.5.5) [Homo sapiens CAD; Mus musculus Cad; Saccharomyces cerevisiae S288C CPA1, CPA2, URA2; Escherichia coli K-12 carA, carB; Arabidopsis thaliana CARA, CARB; Bacillus subtilis subsp. subtilis str. 168 pyrAA, pyrAB, carA, carB]; asparaginyl-tRNA synthase (glutamine-hydrolysing) (EC 6.3.5.6) [Bacillus subtilis subsp. subtilis str. 168 gatB]; glutaminyl-tRNA synthase (glutamine-hydrolysing) (EC 6.3.5.7) [Homo sapiens GATB; Mus musculus Gatb; Saccharomyces cerevisiae S288C PET112; Arabidopsis thaliana GATB; Bacillus subtilis subsp. subtilis str. 168 gatB]; gamma-glutamyltransferase (EC 2.3.2.2) [Homo sapiens GGT1, GGT3P, GGT5, GGT6, GGT7; Mus musculus Ggt1, Ggt5, Ggt6, Ggt7; Saccharomyces cerevisiae S288C ECM38; Escherichia coli K-12 ggt; Arabidopsis thaliana GGT1, GGT2, GGT3; Bacillus subtilis subsp. subtilis str. 168 ggt, ywrD];  (EC 2.4.2); amidophosphoribosyltransferase (EC 2.4.2.14) [Homo sapiens PPAT; Mus musculus Ppat; Saccharomyces cerevisiae S288C ADE4; Escherichia coli K-12 purF; Arabidopsis thaliana ASE1, ASE2, ASE3; Bacillus subtilis subsp. subtilis str. 168 purF]; 4-amino-4-deoxychorismate synthase (2-amino-4-deoxychorismate-forming) (EC 2.6.1.123); aminodeoxychorismate synthase (EC 2.6.1.85) [Saccharomyces cerevisiae S288C ABZ1; Escherichia coli K-12 pabA, pabB; Arabidopsis thaliana ADCS; Bacillus subtilis subsp. subtilis str. 168 pabA, pabB]; glutamate synthase (NADPH) (EC 1.4.1.13) [Escherichia coli K-12 gltB, gltD; Bacillus subtilis subsp. subtilis str. 168 gltA, gltB]; glutamate synthase (NADH) (EC 1.4.1.14) [Saccharomyces cerevisiae S288C GLT1; Arabidopsis thaliana GLT1]; glutamate synthase (ferredoxin) (EC 1.4.7.1) [Arabidopsis thaliana GLU1, GLU2]; no enzyme assigned: L-glutamine + H2O = L-glutamate + NH3
   note: ec 2.6.1.85 (see R01716, R00256+R05552)   ec 6.3.4.2 (see R00573, R00256+R00571)   ec 6.3.5.4 (see R00578, R00256+R00483)   ec 6.3.5.5 (see R00575, R00256+R10948+R10949+R01395)   ec 2.6.1.123 (see R12939, R00256+R12937+R12938); Glutaminase hydrolyzes |FRAME: GLN|, releasing |FRAME: AMMONIA|. When the glutaminase is a free-standing enzyme, the released ammonia quickly binds a proton to become |FRAME:AMMONIUM|, which is more stable at neutral pH.  However, many enzymes are multifunctional, containing both a glutaminase domain and an additional domain that utilizes ammonia. The two active sites in such enzymes are connected by channel through which the ammonia molecules are transferred directly to the next active site. These channels are specific for |FRAME: AMMONIA| and do not transfer |FRAME: AMMONIUM| ions |CITS: [Mullins99][15849257][17559838][18220365][19921932]|.  This is different from stand-alone glutaminases, which can produce ammonium, the more stable form under neutral pH.; natural substrates
   ids: KEGG R00256; MetaCyc GLUTAMIN-RXN,RXN-22710; SABIO-RK 762; BRENDA BR22683
- glutamate synthase (NADPH) (EC 1.4.1.13) [Escherichia coli K-12 gltB, gltD; Bacillus subtilis subsp. subtilis str. 168 gltA, gltB]; glutamate dehydrogenase (EC 1.4.1.2) [Saccharomyces cerevisiae S288C GDH2; Bacillus subtilis subsp. subtilis str. 168 rocG, gudB]; aspartate dehydrogenase (EC 1.4.1.21); glutamate dehydrogenase [NAD(P)+] (EC 1.4.1.3) [Homo sapiens GLUD1, GLUD2; Mus musculus Glud1; Arabidopsis thaliana GDH1, GDH2, GSH3]; glutamate dehydrogenase (NADP+) (EC 1.4.1.4) [Saccharomyces cerevisiae S288C GDH1, GDH3; Escherichia coli K-12 gdhA]; no enzyme assigned: L-glutamate + H2O + NADP+ = 2-oxoglutarate + NH3 + NADPH + H+
   note: NADH (ec 1.4.1.3, see R00243); natural substrates
   ids: KEGG R00248; MetaCyc GLUTAMATE-DEHYDROGENASE-NADP+-RXN,GLUTDEHYD-RXN,RXN-20084; SABIO-RK 757; BRENDA BR36869,BS397591_WOP
- glutamine synthetase (EC 6.3.1.2) [Homo sapiens GLUL; Mus musculus Glul; Saccharomyces cerevisiae S288C GLN1; Escherichia coli K-12 glnA; Arabidopsis thaliana GLN1-1, GLN1-2, GLN1-3, GLN1-4, GLN1-5, GLN2; Bacillus subtilis subsp. subtilis str. 168 glnA]: ATP + L-glutamate + NH3 = ADP + phosphate + L-glutamine
   note: natural substrates
   ids: KEGG R00253; MetaCyc GLUTAMINESYN-RXN; SABIO-RK 760; BRENDA BR6443
Gene names in square brackets are Swiss-Prot proteins with that EC number.

Pathway: ammonia assimilation cycle III (MetaCyc pathway; reactions matched in BKMS-react)